Structures of the metabolites in the metabolic pathway of Beta-apo-10′-carotenal in Caco-2 cells
Uptake and metabolism of β-apo-8′-carotenal, β-apo-10′-carotenal, and β-apo-13-carotenone in Caco-2 cells. Boluwatiwi O. Durojaye, et al. J Lipid Res. 2019 Jun;60(6):1121-1135. PMC6547639, Fig. 14

Structures of the metabolites in the metabolic pathway of β-apo-10′-carotenal in Caco-2 cells. There was rapid uptake of β-apo-10′-carotenal into cells, and β-apo-10′-carotenal was converted to a major metabolite that we identified as 5,6-epoxy-β-apo-10′-carotenol and a minor metabolite that is likely a dihydro-β-apo-10′-carotenol. Previous studies have suggested that β-apo-10′-carotenol, β-apo-10′-carotenoic acid, and β-apo-12′-carotenoic acid are detected in serum and tissues of animals given β-apo-10′-carotenal as the only source of provitamin A activity (). However, in the present study, we did not detect any of these metabolites.
